Compound: Penicillin O
KEGG compound C17405

Properties
  Formula: C13H18N2O4S2
  Exact mass: 330.0708
  Mol weight: 330.423

Cross-references
  CAS: 87-09-2
  PubChem: 96023758
  ChEBI: 51207
  NIKKAJI: J10.170B
